Molecular identity of the TLQP-21 peptide receptor
The molecular identity of the TLQP-21 peptide receptor. Bhavani S. Sahu, et al. Cell Mol Life Sci. 2021;78(23):7133-7144. PMC8629782, F3

TLQP-21 mediates intracellular signaling via C3aR1 activation in different cell types. Top left: BV2 microglia cells (modified from [, ]).TLQP-21 mediates P38 Mitogen Activated Protein Kinase (P38/MAPK) pathway through Complement C3a Receptor 1(C3aR1) causing an increase in phagocytic activity leading to increased fibrillar amyloid β (fAβ) uptake leading to lysosomal degradation. Top right: adipocytes (modified from [, , ]). TLQP-21 mediates β Adrenergic Receptor (β-AR)-induced lipolysis in a C3aR1-mediated fashion by intracellular calcium mobilization and MAPK/Extracellular Regulated Kinase (ERK) activation of Hormone Sensitive Lipase (HSL). Bottom left: Spinal cord microglia (modified from []). TLQP-21 mediates through C3aR1 an increase in calcium transients in spinal cord microglia as well as an increase in cytokine release and IL-1β release in a pronociceptive manner as well as for spinal neuroplasticity following nerve injury. Bottom right: primary microglia (modified from []. TLQP-21 mediates in a C3aR1-dependent pathway, an activation of membrane currents, Ca2 + responses and stimulation of migration and phagocytic activity in microglia. AC Adenylate Cyclase, ATP Adenosine Tri-Phosphate, cAMP Cyclic Adenosine Monophosphate, PKA Protein Kinase A, NE Norepinephrine
